Adenosylcobalamin biosynthesis: steps and enzymes across species

Class: Cofactor biosynthesis. Curated in 490 organisms.

Members:
- Cobyric acid synthase, 256 proteins
- Cobalamin biosynthesis protein CobD, 37 proteins
- Cobalt transport protein CbiN, 33 proteins
- Probable cobyric acid synthase, 30 proteins
- Cobalt transport protein CbiM, 28 proteins
- Probable cobalamin biosynthesis protein CobD, 16 proteins
- Putative cobalt transport protein CbiM, 6 proteins
- Threonine-phosphate decarboxylase (EC 4.1.1.81), 5 proteins: O-phospho-L-threonine + H(+) = (R)-1-aminopropan-2-yl phosphate + CO2
- Cobalt import ATP-binding protein CbiO (EC 7.-.-.-), 4 proteins
- Cobalamin biosynthesis protein CbiB, 4 proteins
- Putative cobalt transport protein CbiM 1, 3 proteins
- Putative cobalt transport protein CbiM 2, 3 proteins
- L-threonine kinase (EC 2.7.1.177), 2 proteins: L-threonine + ATP = O-phospho-L-threonine + ADP + H(+)
- Cobalt transport protein CbiQ, 2 proteins
- Corrinoid adenosyltransferase PduO, 1 protein: cob(I)alamin-[corrinoid adenosyltransferase] + ATP = apo-[corrinoid adenosyltransferase] + adenosylcob(III)alamin + triphosphate
- Corrinoid adenosyltransferase PduO (EC 2.5.1.-), 1 protein: cob(I)alamin-[corrinoid adenosyltransferase] + ATP = apo-[corrinoid adenosyltransferase] + adenosylcob(III)alamin + triphosphate
- 5-hydroxybenzimidazole synthase BzaA (EC 4.1.99.23), 1 protein: 5-amino-1-(5-phospho-beta-D-ribosyl)imidazole + AH2 + S-adenosyl-L-methionine = 5-hydroxybenzimidazole + 5'-deoxyadenosine + formate + L-methionine + A + NH4(+) + phosphate + 2 H(+)
- 5-hydroxybenzimidazole synthase BzaB (EC 4.1.99.23), 1 protein: 5-amino-1-(5-phospho-beta-D-ribosyl)imidazole + AH2 + S-adenosyl-L-methionine = 5-hydroxybenzimidazole + 5'-deoxyadenosine + formate + L-methionine + A + NH4(+) + phosphate + 2 H(+)
- 5-hydroxybenzimidazole synthase (EC 4.1.99.23), 1 protein: 5-amino-1-(5-phospho-beta-D-ribosyl)imidazole + AH2 + S-adenosyl-L-methionine = 5-hydroxybenzimidazole + 5'-deoxyadenosine + formate + L-methionine + A + NH4(+) + phosphate + 2 H(+)
- Putative threonine-phosphate decarboxylase (EC 4.1.1.81), 1 protein: O-phospho-L-threonine + H(+) = (R)-1-aminopropan-2-yl phosphate + CO2
- Adenosylcobalamin biosynthesis bifunctional protein CobDQ (EC 4.1.1.81), 1 protein: O-phospho-L-threonine + H(+) = (R)-1-aminopropan-2-yl phosphate + CO2
- Adenosylcobinamide-phosphate guanylyltransferase (EC 2.7.7.62), 1 protein: adenosylcob(III)inamide phosphate + GTP + H(+) = adenosylcob(III)inamide-GDP + diphosphate
- Cobalt transport protein CbiM 2, 1 protein
- Cobalt transport protein CbiM 1, 1 protein
- Cobalt-factor III methyltransferase (EC 2.1.1.272), 1 protein: Co(II)-factor III + AH2 + S-adenosyl-L-methionine = Co-precorrin-4 + A + S-adenosyl-L-homocysteine
- Zinc chaperone CobW (EC 3.6.5.-), 1 protein: GTP + H2O = GDP + phosphate + H(+)
- Putative fused cobalt transport protein CbiMQ, 1 protein
- Cobalt import ATP-binding protein CbiO (EC 7.2.2.-), 1 protein
- Protein CobE, 1 protein
Regulators:
- Regulatory protein PocR, 1 protein

Sub-pathway: precorrin-2 from uroporphyrinogen III
Step 1 of 1:
- Siroheme synthase (EC 2.1.1.107, 1.3.1.76, 4.99.1.4), 116 proteins: uroporphyrinogen III + 2 S-adenosyl-L-methionine = precorrin-2 + 2 S-adenosyl-L-homocysteine + H(+); precorrin-2 + NAD(+) = sirohydrochlorin + NADH + 2 H(+); siroheme + 2 H(+) = sirohydrochlorin + Fe(2+)
- Siroheme synthase 1 (EC 2.1.1.107, 1.3.1.76, 4.99.1.4), 12 proteins: uroporphyrinogen III + 2 S-adenosyl-L-methionine = precorrin-2 + 2 S-adenosyl-L-homocysteine + H(+); precorrin-2 + NAD(+) = sirohydrochlorin + NADH + 2 H(+); siroheme + 2 H(+) = sirohydrochlorin + Fe(2+)
- Siroheme synthase 2 (EC 2.1.1.107, 1.3.1.76, 4.99.1.4), 12 proteins: uroporphyrinogen III + 2 S-adenosyl-L-methionine = precorrin-2 + 2 S-adenosyl-L-homocysteine + H(+); precorrin-2 + NAD(+) = sirohydrochlorin + NADH + 2 H(+); siroheme + 2 H(+) = sirohydrochlorin + Fe(2+)
- Uroporphyrinogen-III C-methyltransferase (EC 2.1.1.107), 10 proteins: uroporphyrinogen III + 2 S-adenosyl-L-methionine = precorrin-2 + 2 S-adenosyl-L-homocysteine + H(+)
- Siroheme synthase 3 (EC 2.1.1.107, 1.3.1.76, 4.99.1.4), 1 protein: uroporphyrinogen III + 2 S-adenosyl-L-methionine = precorrin-2 + 2 S-adenosyl-L-homocysteine + H(+); precorrin-2 + NAD(+) = sirohydrochlorin + NADH + 2 H(+); siroheme + 2 H(+) = sirohydrochlorin + Fe(2+)
- Porphyrin biosynthesis protein HemD (EC 2.1.1.107, 4.2.1.75), 1 protein: uroporphyrinogen III + 2 S-adenosyl-L-methionine = precorrin-2 + 2 S-adenosyl-L-homocysteine + H(+); hydroxymethylbilane = uroporphyrinogen III + H2O

Sub-pathway: cob(II)yrinate a,c-diamide from precorrin-2 (aerobic route)
Step 1 of 10:
- Cobalamin biosynthesis protein CobIJ (EC 2.1.1.130, 2.1.1.131), 3 proteins: precorrin-2 + S-adenosyl-L-methionine = precorrin-3A + S-adenosyl-L-homocysteine + H(+); precorrin-3B + S-adenosyl-L-methionine = precorrin-4 + S-adenosyl-L-homocysteine + 3 H(+)
- Precorrin-2 C(20)-methyltransferase (EC 2.1.1.130), 2 proteins: precorrin-2 + S-adenosyl-L-methionine = precorrin-3A + S-adenosyl-L-homocysteine + H(+)
Step 2 of 10:
- Precorrin-3B synthase (EC 1.14.13.83), 1 protein: precorrin-3A + NADH + O2 + 2 H(+) = precorrin-3B + NAD(+) + H2O
Step 3 of 10:
- Cobalamin biosynthesis protein CobIJ (EC 2.1.1.130, 2.1.1.131), 3 proteins: precorrin-2 + S-adenosyl-L-methionine = precorrin-3A + S-adenosyl-L-homocysteine + H(+); precorrin-3B + S-adenosyl-L-methionine = precorrin-4 + S-adenosyl-L-homocysteine + 3 H(+)
- Precorrin-3B C(17)-methyltransferase (EC 2.1.1.131), 1 protein: precorrin-3B + S-adenosyl-L-methionine = precorrin-4 + S-adenosyl-L-homocysteine + 3 H(+)
Step 4 of 10:
- Precorrin-4 C(11)-methyltransferase (EC 2.1.1.133), 6 proteins: precorrin-4 + S-adenosyl-L-methionine = precorrin-5 + S-adenosyl-L-homocysteine
Step 5 of 10:
- Precorrin-6A synthase [deacetylating] (EC 2.1.1.152), 1 protein: precorrin-5 + S-adenosyl-L-methionine + H2O = precorrin-6A + acetate + S-adenosyl-L-homocysteine + 2 H(+)
Step 6 of 10:
- Precorrin-6A reductase (EC 1.3.1.54), 5 proteins: precorrin-6B + NADP(+) = precorrin-6A + NADPH + 2 H(+)
Step 7 of 10:
- Precorrin-6Y C(5,15)-methyltransferase [decarboxylating] (EC 2.1.1.132), 4 proteins: precorrin-6B + 2 S-adenosyl-L-methionine = precorrin-8X + 2 S-adenosyl-L-homocysteine + CO2 + 3 H(+)
Step 8 of 10:
- Precorrin-8X methylmutase (EC 5.4.99.61), 5 proteins: precorrin-8X + 3 H(+) = hydrogenobyrinate
Step 9 of 10:
- Hydrogenobyrinate a,c-diamide synthase (EC 6.3.5.9), 17 proteins: hydrogenobyrinate + 2 L-glutamine + 2 ATP + 2 H2O = hydrogenobyrinate a,c-diamide + 2 L-glutamate + 2 ADP + 2 phosphate + 2 H(+)
Step 10 of 10:
- Aerobic cobaltochelatase subunit CobN (EC 6.6.1.2), 2 proteins: hydrogenobyrinate a,c-diamide + Co(2+) + ATP + H2O = cob(II)yrinate a,c diamide + ADP + phosphate + 5 H(+)
- Aerobic cobaltochelatase subunit CobS (EC 6.6.1.2), 1 protein: hydrogenobyrinate a,c-diamide + Co(2+) + ATP + H2O = cob(II)yrinate a,c diamide + ADP + phosphate + 5 H(+)
- Aerobic cobaltochelatase subunit CobT (EC 6.6.1.2), 1 protein: hydrogenobyrinate a,c-diamide + Co(2+) + ATP + H2O = cob(II)yrinate a,c diamide + ADP + phosphate + 5 H(+)

Sub-pathway: sirohydrochlorin from precorrin-2
Step 1 of 1:
- Siroheme synthase (EC 2.1.1.107, 1.3.1.76, 4.99.1.4), 116 proteins: uroporphyrinogen III + 2 S-adenosyl-L-methionine = precorrin-2 + 2 S-adenosyl-L-homocysteine + H(+); precorrin-2 + NAD(+) = sirohydrochlorin + NADH + 2 H(+); siroheme + 2 H(+) = sirohydrochlorin + Fe(2+)
- Siroheme synthase 1 (EC 2.1.1.107, 1.3.1.76, 4.99.1.4), 12 proteins: uroporphyrinogen III + 2 S-adenosyl-L-methionine = precorrin-2 + 2 S-adenosyl-L-homocysteine + H(+); precorrin-2 + NAD(+) = sirohydrochlorin + NADH + 2 H(+); siroheme + 2 H(+) = sirohydrochlorin + Fe(2+)
- Siroheme synthase 2 (EC 2.1.1.107, 1.3.1.76, 4.99.1.4), 12 proteins: uroporphyrinogen III + 2 S-adenosyl-L-methionine = precorrin-2 + 2 S-adenosyl-L-homocysteine + H(+); precorrin-2 + NAD(+) = sirohydrochlorin + NADH + 2 H(+); siroheme + 2 H(+) = sirohydrochlorin + Fe(2+)
- Precorrin-2 dehydrogenase (EC 1.3.1.76), 2 proteins: precorrin-2 + NAD(+) = sirohydrochlorin + NADH + 2 H(+)
- Siroheme synthase 3 (EC 2.1.1.107, 1.3.1.76, 4.99.1.4), 1 protein: uroporphyrinogen III + 2 S-adenosyl-L-methionine = precorrin-2 + 2 S-adenosyl-L-homocysteine + H(+); precorrin-2 + NAD(+) = sirohydrochlorin + NADH + 2 H(+); siroheme + 2 H(+) = sirohydrochlorin + Fe(2+)
- Probable multifunctional siroheme biosynthesis protein HemA (EC 1.2.1.70, 1.3.1.76, 4.99.1.4), 1 protein: (S)-4-amino-5-oxopentanoate + tRNA(Glu) + NADP(+) = L-glutamyl-tRNA(Glu) + NADPH + H(+); precorrin-2 + NAD(+) = sirohydrochlorin + NADH + 2 H(+); siroheme + 2 H(+) = sirohydrochlorin + Fe(2+)

Sub-pathway: cob(II)yrinate a,c-diamide from sirohydrochlorin (anaerobic route)
Step 1 of 10:
- Sirohydrochlorin cobaltochelatase (EC 4.99.1.3), 13 proteins: Co-sirohydrochlorin + 2 H(+) = sirohydrochlorin + Co(2+)
- Sirohydrochlorin cobaltochelatase (EC 4.99.1.3, 4.99.1.11), 9 proteins: Co-sirohydrochlorin + 2 H(+) = sirohydrochlorin + Co(2+); Ni-sirohydrochlorin + 2 H(+) = sirohydrochlorin + Ni(2+)
- Probable sirohydrochlorin cobaltochelatase (EC 4.99.1.3), 1 protein: Co-sirohydrochlorin + 2 H(+) = sirohydrochlorin + Co(2+)
- Sirohydrochlorin cobaltochelatase CbiKC (EC 4.99.1.3, 4.99.1.4), 1 protein: Co-sirohydrochlorin + 2 H(+) = sirohydrochlorin + Co(2+); siroheme + 2 H(+) = sirohydrochlorin + Fe(2+)
Step 2 of 10:
- Cobalt-precorrin-2 C(20)-methyltransferase (EC 2.1.1.151), 1 protein: Co-precorrin-2 + S-adenosyl-L-methionine = Co-precorrin-3 + S-adenosyl-L-homocysteine + H(+)
- Probable cobalt-precorrin-2 C(20)-methyltransferase (EC 2.1.1.151), 1 protein: Co-precorrin-2 + S-adenosyl-L-methionine = Co-precorrin-3 + S-adenosyl-L-homocysteine + H(+)
Step 3 of 10:
- Probable cobalt-factor III C(17)-methyltransferase (EC 2.1.1.-), 3 proteins: Co(II)-factor III + S-adenosyl-L-methionine + H(+) = Co(II)-factor IV + S-adenosyl-L-homocysteine
- Cobalamin biosynthesis protein CbiHC (EC 2.1.1.-, 5.4.99.60), 1 protein: Co(II)-factor III + S-adenosyl-L-methionine + H(+) = Co(II)-factor IV + S-adenosyl-L-homocysteine; Co-precorrin-8X = cob(II)yrinate
Step 4 of 10:
- Cobalt-precorrin-4 C(11)-methyltransferase (EC 2.1.1.271), 4 proteins: Co-precorrin-4 + S-adenosyl-L-methionine = Co-precorrin-5A + S-adenosyl-L-homocysteine + H(+)
Step 5 of 10:
- Cobalt-precorrin-5A hydrolase (EC 3.7.1.12), 2 proteins: Co-precorrin-5A + H2O = Co-precorrin-5B + acetaldehyde + H(+)
- Probable cobalt-precorrin-5A hydrolase (EC 3.7.1.12), 1 protein: Co-precorrin-5A + H2O = Co-precorrin-5B + acetaldehyde + H(+)
Step 6 of 10:
- Cobalt-precorrin-5B C(1)-methyltransferase (EC 2.1.1.195), 182 proteins: Co-precorrin-5B + S-adenosyl-L-methionine = Co-precorrin-6A + S-adenosyl-L-homocysteine
Step 7 of 10:
- Cobalt-precorrin-6A reductase (EC 1.3.1.106), 6 proteins: Co-precorrin-6B + NAD(+) = Co-precorrin-6A + NADH + H(+)
Step 8 of 10:
- Probable cobalt-precorrin-6B C(15)-methyltransferase (decarboxylating) (EC 2.1.1.196), 25 proteins: Co-precorrin-6B + S-adenosyl-L-methionine = Co-precorrin-7 + S-adenosyl-L-homocysteine + CO2
- Cobalt-precorrin-7 C(5)-methyltransferase (EC 2.1.1.289), 2 proteins: Co-precorrin-7 + S-adenosyl-L-methionine = Co-precorrin-8X + S-adenosyl-L-homocysteine + H(+)
- Cobalt-precorrin-6B C(15)-methyltransferase (decarboxylating) (EC 2.1.1.196), 2 proteins: Co-precorrin-6B + S-adenosyl-L-methionine = Co-precorrin-7 + S-adenosyl-L-homocysteine + CO2
- Probable cobalt-precorrin-7 C(5)-methyltransferase (EC 2.1.1.289), 1 protein: Co-precorrin-7 + S-adenosyl-L-methionine = Co-precorrin-8X + S-adenosyl-L-homocysteine + H(+)
- Cobalamin biosynthesis bifunctional protein CbiET (EC 2.1.1.289, 2.1.1.196), 1 protein: Co-precorrin-7 + S-adenosyl-L-methionine = Co-precorrin-8X + S-adenosyl-L-homocysteine + H(+); Co-precorrin-6B + S-adenosyl-L-methionine = Co-precorrin-7 + S-adenosyl-L-homocysteine + CO2
Step 9 of 10:
- Cobalt-precorrin-8 methylmutase (EC 5.4.99.60), 6 proteins: Co-precorrin-8X = cob(II)yrinate
- Cobalamin biosynthesis protein CbiHC (EC 2.1.1.-, 5.4.99.60), 1 protein: Co(II)-factor III + S-adenosyl-L-methionine + H(+) = Co(II)-factor IV + S-adenosyl-L-homocysteine; Co-precorrin-8X = cob(II)yrinate
Step 10 of 10:
- Cobyrinate a,c-diamide synthase (EC 6.3.5.11), 31 proteins: cob(II)yrinate + 2 L-glutamine + 2 ATP + 2 H2O = cob(II)yrinate a,c diamide + 2 L-glutamate + 2 ADP + 2 phosphate + 2 H(+)
- Cobyrinate a,c-diamide synthase (EC 6.3.5.11, 6.3.5.12), 9 proteins: cob(II)yrinate + 2 L-glutamine + 2 ATP + 2 H2O = cob(II)yrinate a,c diamide + 2 L-glutamate + 2 ADP + 2 phosphate + 2 H(+); Ni-sirohydrochlorin + 2 L-glutamine + 2 ATP + 2 H2O = Ni-sirohydrochlorin a,c-diamide + 2 L-glutamate + 2 ADP + 2 phosphate + 2 H(+)

Sub-pathway: adenosylcobalamin from cob(II)yrinate a,c-diamide
Step 2 of 7:
- Corrinoid adenosyltransferase (EC 2.5.1.17), 10 proteins: 2 cob(II)yrinate a,c diamide + reduced [electron-transfer flavoprotein] + 2 ATP = 2 adenosylcob(III)yrinate a,c-diamide + 2 triphosphate + oxidized [electron-transfer flavoprotein] + 3 H(+); 2 cob(II)alamin + reduced [electron-transfer flavoprotein] + 2 ATP = 2 adenosylcob(III)alamin + 2 triphosphate + oxidized [electron-transfer flavoprotein] + 3 H(+)
- Corrinoid adenosyltransferase CobA (EC 2.5.1.17), 1 protein: 2 cob(II)yrinate a,c diamide + reduced [electron-transfer flavoprotein] + 2 ATP = 2 adenosylcob(III)yrinate a,c-diamide + 2 triphosphate + oxidized [electron-transfer flavoprotein] + 3 H(+); 2 cob(II)alamin + reduced [electron-transfer flavoprotein] + 2 ATP = 2 adenosylcob(III)alamin + 2 triphosphate + oxidized [electron-transfer flavoprotein] + 3 H(+)
Step 3 of 7:
- Cobyric acid synthase, 1 protein
Step 4 of 7:
- Cobalamin biosynthesis protein CbiB, 2 proteins
Step 5 of 7:
- Bifunctional adenosylcobalamin biosynthesis protein CobU (EC 2.7.1.156, 2.7.7.62), 3 proteins: adenosylcob(III)inamide + GTP = adenosylcob(III)inamide phosphate + GDP + H(+); adenosylcob(III)inamide + ATP = adenosylcob(III)inamide phosphate + ADP + H(+); adenosylcob(III)inamide phosphate + GTP + H(+) = adenosylcob(III)inamide-GDP + diphosphate
- Bifunctional adenosylcobalamin biosynthesis protein CobP (EC 2.7.1.156, 2.7.7.62), 2 proteins: adenosylcob(III)inamide + GTP = adenosylcob(III)inamide phosphate + GDP + H(+); adenosylcob(III)inamide + ATP = adenosylcob(III)inamide phosphate + ADP + H(+); adenosylcob(III)inamide phosphate + GTP + H(+) = adenosylcob(III)inamide-GDP + diphosphate
Step 6 of 7:
- Bifunctional adenosylcobalamin biosynthesis protein CobU (EC 2.7.1.156, 2.7.7.62), 3 proteins: adenosylcob(III)inamide + GTP = adenosylcob(III)inamide phosphate + GDP + H(+); adenosylcob(III)inamide + ATP = adenosylcob(III)inamide phosphate + ADP + H(+); adenosylcob(III)inamide phosphate + GTP + H(+) = adenosylcob(III)inamide-GDP + diphosphate
- Bifunctional adenosylcobalamin biosynthesis protein CobP (EC 2.7.1.156, 2.7.7.62), 2 proteins: adenosylcob(III)inamide + GTP = adenosylcob(III)inamide phosphate + GDP + H(+); adenosylcob(III)inamide + ATP = adenosylcob(III)inamide phosphate + ADP + H(+); adenosylcob(III)inamide phosphate + GTP + H(+) = adenosylcob(III)inamide-GDP + diphosphate
Step 7 of 7:
- Adenosylcobinamide-GDP ribazoletransferase (EC 2.7.8.26), 247 proteins: alpha-ribazole + adenosylcob(III)inamide-GDP = adenosylcob(III)alamin + GMP + H(+); alpha-ribazole 5'-phosphate + adenosylcob(III)inamide-GDP = adenosylcob(III)alamin 5'-phosphate + GMP + H(+)
